Signaling pathways that control coupling in two types of retinal neuron
Characteristics and plasticity of electrical synaptic transmission. Sebastian Curti, et al. BMC Cell Biol. 2016;17(Suppl 1):13. PMC4896238, F2

Signaling pathways that control coupling in two types of retinal neuron. Coupling through Cx36 gap junctions is regulated by Cx36 phosphorylation through an order of magnitude dynamic range. Phosphorylation enhances coupling and pathways that promote Cx36 phosphorylation are colored green in this diagram while those that reduce phosphorylation are colored red. Elements colored blue are hypothesized to play a role but have not been specifically demonstrated. a Retinal AII amacrine cell coupling is increased by Cam Kinase II phosphorylation driven by Ca2+ influx through non-synaptic NMDA-type glutamate receptors. This process depends on spillover glutamate derived from bipolar cells and is enhanced by activation of synaptic AMPA-type glutamate receptors that depolarize the cell. Reduction of Cx36 phosphorylation is driven by an independent pathway in which activation of D1 dopamine receptors increases adenylyl cyclase activity, activating protein kinase A, which in turn activates protein phosphatase 2A. Protein phosphatase 1 suppresses this pathway. Both pathways are activated by light, but with different thresholds, leading to an inverted U-shaped light adaptation curve. b Photoreceptor coupling is enhanced by Cx36 phosphorylation driven directly by protein kinase A activity under control of adenylyl cyclase (AC). AC activity is in turn controlled by an intricate set of G-protein coupled receptors regulated by circadian time and light adaptation. Darkness during the night phase increases extracellular adenosine such that activation of A2a adenosine receptors dominates signaling and activates AC. Light adaptation or subjective daytime result in reduced extracellular adenosine and increased dopamine secretion such that activation of dopamine D4 receptors dominates signaling to suppress AC activity. A1 adenosine receptors supplement this effect. The opposing signaling pathways routed through a common effector impart a steep monophasic character to the light adaptation and circadian control of coupling in this neural network

Automatic matches of the figure's words to Mus musculus gene names (unchecked): gs, Gs, ac
